L-glutamine:2-deoxy-scyllo-inosose aminotransferase (neoB, UniProt A0A1D8G9W1)

Organism: not recorded
EC: 2.6.1.100

Reactions catalysed
3-Amino-2,3-dideoxy-scyllo-inosose + L-Glutamine <=> 2-Deoxystreptamine + 2-Oxoglutaramate